MNXR104044: RN0001

Reaction: L-selenomethionine (MNXM1676) + H(+) (MNXM1) + O2 (MNXM735438) + NADPH (MNXM738702) = NADP(+) (MNXM5) + Selenomethionine Se-oxide (MNXM740529) + H2O (WATER)
Mass and charge balanced.
Compounds:
- L-selenomethionine (MNXM1676; chebi:62621), C5H11NO2Se, charge 0, SMILES C[Se]CC[C@H]([NH3+])C(=O)[O-]
- H(+) (MNXM1; mnx:PROTON), H, charge 1, SMILES [H+]
- O2 (MNXM735438; chebi:15379), O2, charge 0, SMILES O=O
- NADPH (MNXM738702; chebi:57783), C21H26N7O17P3, charge -4, SMILES NC(=O)C1=CN([C@@H]2O[C@H](COP(=O)([O-])OP(=O)([O-])OC[C@H]3O[C@@H](N4C=NC5=C4N=CN=C5N)[C@H](OP(=O)([O-])[O-])[C@@H]3O)[C@@H](O)[C@H]2O)C=CC1
- NADP(+) (MNXM5; chebi:58349), C21H25N7O17P3, charge -3, SMILES NC(=O)C1=CC=C[N+]([C@@H]2O[C@H](COP(=O)([O-])OP(=O)([O-])OC[C@H]3O[C@@H](N4C=NC5=C4N=CN=C5N)[C@H](OP(=O)([O-])[O-])[C@@H]3O)[C@@H](O)[C@H]2O)=C1
- Selenomethionine Se-oxide (MNXM740529; keggC:C05708), C5H11NO3Se, charge 0, SMILES C[Se](=O)CC[C@H](N)C(=O)O
- H2O (WATER; mnx:WATER), H2O, charge 0, SMILES [H]O[H]

The same reaction in each source database:
- BiGG RN0001C (RN0001): H2O H2O + Nicotinamide adenine dinucleotide phosphate + Selenomethionine se-oxide = H+ + Nicotinamide adenine dinucleotide phosphate - reduced + O2 O2 + Selenomethionine
- BiGG RN0001R (RN0001): H2O H2O + Nicotinamide adenine dinucleotide phosphate + Selenomethionine se-oxide = H+ + Nicotinamide adenine dinucleotide phosphate - reduced + O2 O2 + Selenomethionine
- VMH RN0001C: O2 + h + Nicotinamide adenine dinucleotide phosphate - reduced + selenomethionine => Water + Nicotinamide adenine dinucleotide phosphate + Selenomethionine se-oxide
- VMH RN0001R: O2 + h + Nicotinamide adenine dinucleotide phosphate - reduced + selenomethionine => Water + Nicotinamide adenine dinucleotide phosphate + Selenomethionine se-oxide
